Pathway figure: Two pathways, Ga13 pathway and Gai pathway, are connected via Gaq pathway
Paper: Narratives in the Network: Interactive Methods for Mining Cell Signaling Networks. M. Shahriar Hossain, et al. J Comput Biol. 2012 Sep;19(9):1043-1059. PMC3440011, FIG. 1

Caption: Two pathways, Ga13 pathway and Gai pathway, are connected via Gaq pathway. The figure shows how our storytelling framework connects two consecutive pathways based on subgraph overlap. Note that Ga13 and Gai pathways do not have significant overlap between them, but both of them have significant subgraph overlap with the intermediate Gaq pathway.
